Rdh11 (MGI:MGI:102581)
Organism: Mus musculus
Type: Gene Ontology causal activity model

Annotated activities:
- Rdh11 has all-trans-retinol dehydrogenase (NADP+) activity [PMID 12807874]
- Rdh11 acts causally upstream of or within obsolete adaptation of rhodopsin mediated signaling [PMID 15790565]
- Rdh11 acts causally upstream of or within retinal metabolic process [PMID 12807874]
Other statements:
- Rdh11 (located in not photoreceptor outer segment membrane) [PMID 15790565]
- Rdh11 (located in photoreceptor inner segment) [PMID 15790565]